myosin light chain 4
KEGG ortholog K12750
Symbol: MYL4

## Pathways
  Cardiac muscle contraction (map04260)
  Adrenergic signaling in cardiomyocytes (map04261)
  Apelin signaling pathway (map04371)
  Motor proteins (map04814)
  Cytoskeleton in muscle cells (map04820)

## Diseases
  Atrial fibrillation (H00731)

## Functional classification
  KEGG Orthology (KO) > Brite Hierarchies > Protein families: signaling and cellular processes > Cytoskeleton proteins
  Cytoskeleton proteins > Eukaryotic cytoskeleton proteins > Actin filaments / Microfilaments > Actin-binding proteins > Myosins

## Genes in model organisms
  Homo sapiens (human): MYL4
  Mus musculus (house mouse): Myl4
  Rattus norvegicus (rat): Myl4
  Danio rerio (zebrafish): zgc:163073, LOC141385692, myl4, cmlc1

## References
  Arnold HH et al. A novel human myosin alkali light chain is developmentally regulated. Expression in fetal cardiac and skeletal muscle and in adult atria. Eur J Biochem 178:53-60 (1988) PMID:2849544
